Sphingosine 1-phosphate (S1P) pathway

Organism: Homo sapiens
Source: NCI-Nature Pathway Interaction Database s1p_meta_pathway

Steps (the source gives no order; links and order are inferred where one step's product is used by another):

1.
Reaction: Sphinganine → Sphinganine-1-P [cytoplasm]
Enzyme or catalyst: SPHK
Where:
  SPHK = any of SPHK1, SPHK2
Next: step 2

2.
Reaction: Sphinganine-1-P [cytoplasm] → sphingosine [plasma membrane]
Enzyme or catalyst: SPP family (SGPP1)
Evidence (PubMed): 12815058
Next: step 3, step 17

3.
Reaction: sphingosine [plasma membrane] → S1P [cytoplasm]
Enzyme or catalyst: SPHK
Activators (+): the process growth factor activity
Evidence (PubMed): 16996023, 16584625, 12531554, 16520486
Next: step 5, step 4, step 16, step 18

4.
Reaction: S1P [cytoplasm] → sphingosine [plasma membrane]
Enzyme or catalyst: SPP family (SGPP1)
Evidence (PubMed): 12815058
Next: step 3, step 17

5. Transport
Reaction: S1P [cytoplasm] → S1P [extracellular region]
Enzyme or catalyst: ABCC1
Evidence (PubMed): 17050692
Next: step 6, step 8, step 10, step 12, step 14

6. Complex assembly
Reaction: S1P [extracellular region] + G12/G13 [cytoplasm] + S1P2 (S1PR2) → S1P/S1P2/G12/G13
Where:
  G12/G13 = complex of G12 (GNA12), G13 (GNA13)
  S1P/S1P2/G12/G13 = complex of G12 (GNA12), G13 (GNA13), S1P, S1P2 (S1PR2)
Evidence (PubMed): 9854026, 10617617
Next: step 7

7. Complex assembly
Inputs: S1P/S1P2/G12/G13

8. Complex assembly
Reaction: S1P [extracellular region] + S1P3 (S1PR3) + Gq family → S1P/S1P3/Gq
Where:
  Gq family = any of GNA11, GNAQ, GNA15, GNA14
  S1P/S1P3/Gq = complex of S1P, Gq family, S1P3 (S1PR3)
Next: step 9

9. Complex assembly
Inputs: S1P/S1P3/Gq

10. Complex assembly
Reaction: S1P [extracellular region] + S1P1 (S1PR1) → S1P1/S1P {active, form 1}
Where:
  S1P1/S1P {active, form 1} = complex of S1P, S1P1 (S1PR1) {active}
Next: step 11

11. Complex assembly
Inputs: S1P1/S1P {active, form 1}

12. Complex assembly
Reaction: S1P4 (S1PR4) + S1P [extracellular region] + Gi family → S1P/S1P4/Gi
Where:
  Gi family = any of GNAI2, GNAI3, GNAO2, GNAO1, GNAZ, GNAI1
  S1P/S1P4/Gi = complex of Gi family, S1P4 (S1PR4), S1P
Evidence (PubMed): 12761884
Next: step 13

13. Complex assembly
Inputs: S1P/S1P4/Gi

14. Complex assembly
Reaction: S1P [extracellular region] + G12 (GNA12) + S1P5 (S1PR5) → S1P/S1P5/G12 {form 2}
Where:
  S1P/S1P5/G12 {form 2} = complex of S1P, G12 (GNA12), S1P5 (S1PR5) {active}
Evidence (PubMed): 11705398
Next: step 15

15. Complex assembly
Inputs: S1P/S1P5/G12 {form 2}

16.
Reaction: S1P [cytoplasm] → sphingosine
Enzyme or catalyst: SPPase1 (SGPP1)

17.
Inputs: sphingosine
Location: plasma membrane

18.
Reaction: S1P [cytoplasm] → Hexadecenal + phosphoethanolamine
Enzyme or catalyst: pyridoxal 5-prime phosphate | S1P lyase1 (SGPL1)
Activators (+): the process response to stress
Evidence (PubMed): 14570870

Members (22): ABCC1, GNA11, GNA12, GNA13, GNA14, GNA15, GNAI1, GNAI2, GNAI3, GNAO1, GNAQ, GNAZ, P29777, S1PR1, S1PR2, S1PR3, S1PR4, S1PR5, SGPL1, SGPP1, SPHK1, SPHK2